CDKN2B (Homo sapiens): relations recorded in Comparative Toxicogenomics Database
Gene-to-gene relations here were derived automatically, often by joining two papers through a shared chemical. They need not mean that one gene acts on the other.

CDKN2B has its expression controlled by EGF [PMID 24758408]; NOG [PMID 27188386]; NR1I2 [PMID 21127053]; PPARA [PMID 19710929]; TGFB1 [PMID 30165855].
CDKN2B is affected by 17beta-estradiol [PMID 20660070, 23094148, 24758408, 30165855, 31614463]; 2,2',4,4'-Tetrabromodiphenyl ether [PMID 26988655]; 2,3,7,8-tetrachlorodibenzodioxine [PMID 17070097, 19770486, 22298810, 33387578]; 2-(2-amino-3-methoxyphenyl)chromen-4-one [PMID 17513607]; 5-aza-2'-deoxycytidine [PMID 16882708, 17056112, 17294728, 17679729, 17785578, 18704418 and 3 more]; 5-azacytidine [PMID 19148494, 19194470]; Arsenic [PMID 19945496, 32525701]; Arsenic Trioxide [PMID 11877046, 12667347, 12679007, 12864950, 17294728, 19099629 and 1 more]; Copper [PMID 30911355]; Enterolactone [PMID 19167446]; GW 3965 [PMID 31437187]; GW 4064 [PMID 31437187]; Lactic Acid [PMID 30851411]; N-[2-(4-bromocinnamylamino)ethyl]isoquinoline-5-sulfonamide [PMID 16361081]; Resveratrol [PMID 19167446, 25888808]; S-(1,2-dichlorovinyl)-L-cysteine [PMID 33725128]; afimoxifene [PMID 21233418]; aflatoxin B1 [PMID 20106945, 21641981, 25378103, 27153756]; all-trans-retinoic acid [PMID 17138961, 21934132, 23830798]; antimonite [PMID 32076005]; aristolochic acid A [PMID 33212167]; arotinoid acid [PMID 12421932]; arsenite(3-) [PMID 32076005]; avobenzone [PMID 31016361]; azathioprine [PMID 22623647].
CDKN2B is affected by benzene [PMID 20044985]; benzo[a]pyrene [PMID 19770486, 20064835, 21871943, 22228805, 32234424]; benzo[a]pyrene diol epoxide I [PMID 19150397]; bis(2-chloroethyl) sulfide [PMID 25102026, 33491125]; bis(2-ethylhexyl) phthalate [PMID 31163220]; cadmium dichloride [PMID 26525392, 32512071]; calcitriol [PMID 21592394]; cannabidiol [PMID 21542829, 36519830]; cantharidin [PMID 31945315]; carbamazepine [PMID 25979313]; chelator [PMID 30911355]; cisplatin [PMID 27514524]; coumestrol [PMID 19167446]; crocidolite asbestos [PMID 25757056, 29523930]; cyclosporin A [PMID 21632981, 25562108]; cylindrospermopsin [PMID 23726867]; daunorubicin [PMID 12656675]; dimethylarsinous acid [PMID 19945496]; disodium selenite [PMID 16705456]; dorsomorphin [PMID 27188386]; doxorubicin [PMID 29803840, 30031762]; endosulfan [PMID 26615145]; entinostat [PMID 27188386]; estrogen [PMID 21233418]; formaldehyde [PMID 20655997].
CDKN2B is affected by gefitinib [PMID 17513607]; genistein [PMID 22228119, 32186404]; glucocorticoid [PMID 15034294]; harmine [PMID 25751815]; hydrogen peroxide [PMID 12419474, 14729362]; indole-3-methanol [PMID 16082211]; linalool [PMID 19922762]; lithium chloride [PMID 23527032]; methylparaben [PMID 31745603]; ochratoxin A [PMID 29098329, 30763683]; palbociclib [PMID 22869556]; paracetamol [PMID 25458485, 29067470]; pesticide [PMID 30924039]; phenylmercury acetate [PMID 26272509, 27188386]; phorbol 13-acetate 12-myristate; pirinixic acid [PMID 19710929]; prednisone [PMID 15034294]; progesterone [PMID 20660070]; quercetin [PMID 21632981, 27514524]; rifampicin [PMID 21127053]; ritonavir [PMID 19386116]; sodium arsenite [PMID 16014739, 34032870]; sunitinib [PMID 31533062]; tert-butyl hydroperoxide [PMID 12419474, 14729362]; testosterone [PMID 21592394].
CDKN2B is affected by tributylstannane; trichostatin A [PMID 18718068]; triclosan [PMID 30510588]; urethane [PMID 28818685]; valproic acid [PMID 19099629, 22083351, 23179753, 28001369]; vorinostat [PMID 22083351]; zinc dichloride [PMID 21540303]; zoledronic acid [PMID 24714768].